Biosynthesis of aldosterone and cortisol
Rattus norvegicus pathway, WikiPathways WP508
Classified as: C21-steroid hormone biosynthetic pathway

Keywords: 17-oh aldosterone biochemistry biosynthesis corticosterone cortisol metabolism metabolism of pregnenolone progesterone steroid

Steps of the pathway (the order is not curated; it follows the arrows of the diagram):
1. Cholesterol leads to Pregnenolone
2. Pregnenolone leads to Progesterone
3. Pregnenolone leads to 17-OH Pregnenolone
4. Progesterone leads to Deoxy-corticosterone
5. Progesterone leads to 17-OH Progesterone
6. Deoxy-corticosterone leads to Corticosterone
7. Corticosterone leads to 18-OH Corticosterone
8. 18-OH Corticosterone leads to Aldosterone
9. 17-OH Progesterone leads to 11-deoxycortisol
10. 11-deoxycortisol leads to Cortisol
11. 17-OH Pregnenolone leads to 17-OH Progesterone

Also drawn, without a connecting line: Cyp11a1; Hsd3b1 (Hsd3b2); Cyp17a1; Cyp21a1; Cyp11b1; Cyp11b2

Gene products (6): Hsd3b2, Cyp17a1, Cyp11b1, Cyp11b2, Cyp11a1, Cyp21a1

Small molecules: Cortisol (HMDB0000063), 18-OH Corticosterone (PubChem-compound 11222), Pregnenolone (CHEBI:16581), Progesterone (CHEBI:17026), 17-OH Pregnenolone (PubChem-compound 91451), Corticosterone (HMDB0001547), Cholesterol (CHEBI:16113), Aldosterone (HMDB0000037), 17-OH Progesterone, 11-deoxycortisol (HMDB0000015), Deoxy-corticosterone (CHEBI:16973)